# PDGFC
Organism: Homo sapiens
Protein name: Platelet-derived growth factor C

Ligands in cell-cell communication lists:
1. PDGFRA (Platelet-derived growth factor receptor alpha): listed by HPMR (via LIANA); most lists have ligand and receptor the other way round
2. SPARC (SPARC): listed by OmniPath ligrecextra; inhibition